# ARMC;Unknown_function
Organism: Homo sapiens
Source: Almen2009, classes

Members (6):
ARMC10, ARMCX1, ARMCX2, ARMCX3, ARMCX4, ARMCX6